Category: Keratinocytes
Organism: Homo sapiens
Source: Vesiclepedia, tissue

Members (186):
1. A2M, ACO1, ACTA2, ACTB, ACTG1, ACTN1, ACTN4, ACTR2, ACTR3, AGRN, ALDH1A1, ALDOA, ANXA1, ANXA2, APOBEC3A, APOE, APP, APRT, AREG, ARPC4, ATP5F1B, BCAM, C3, CALR, CAPZA1, CBR1, CCN1, CCT8, CD109, CD44, CDH1, CFB, CFI, CFL1, CLSTN1, CLU, CTSB, CTSD, CTSL, CTSV, DSTN, ECM1, EEF1A1, EEF2, EGFR, EHHADH, ENO1, EZR, FASN, FAT1
2. FBLN1, FBLN2, FGFBP1, FLNA, FLNB, FN1, FST, GABPA, GAPDH, GM2A, GNPDA2, GOT1, GPC1, GSN, GSTM1, H4C4, HLA-A, HSP90B1, HSPA1A, HSPA1B, HSPA8, HSPB1, HTRA1, IGFBP7, IGFL1, ILDR1, INHBA, ITGA6, IVL, JAG1, KLK10, KLK11, KLK5, KLK7, KLK8, KRT1, KRT10, KRT13, KRT14, KRT16, KRT2, KRT5, KRT6A, KRT9, KRTDAP, LAMA3, LAMA5, LAMB1, LAMB3, LAMC1
3. LAMP2, LAP3, LDHB, LGALS3BP, LGALS7B, LTF, MAPK3, MMP1, MMP9, MSN, NPEPPS, PFN1, PGAM1, PGD, PGK1, PKM, PLAU, PLD3, PLS3, PLTP, PPIA, PPIB, PRDX2, PRDX4, PRMT1, PSMA1, PSMA2, PSMA3, PSMA4, PSMA5, PSMA6, PSMA7, PSMB3, PSMB4, PSMB5, PSMB6, PSMC6, PTGFRN, PTPRK, PXDN, QSOX1, RAB14, RAB37, RAB3B, RAB4A, RDX, RHOA, RPL12, RPL18, RPS16
4. S100A6, SDC4, SEMA3C, SEMA3F, SEPTIN11, SERPINB5, SERPINE1, SERPING1, SERPINH1, SFN, SPINK5, SULF2, TACSTD2, TF, TGFBI, THBS2, THSD1, TIMP1, TKT, TLN1, TNC, TPI1, TPM1, TPM2, TUBA4A, TUBA8, UBA1, UGP2, USP14, VCP, YWHAB, YWHAE, YWHAG, YWHAH, YWHAQ, YWHAZ